FHL2: pathway-derived functional interactions
Reactome functional interaction network. Organism: Homo sapiens.

FHL2 is acted on by [expression control] FOS, GATA2, JUN, SRF, STAT3.
FHL2 is functionally linked, without direction, to [same complex, shared input] FOXO1, SIRT1.
FHL2 is functionally linked, without direction, to [same reaction] AR, PELP1.